Reaction: 3V[E,M]-bacteriochlorophyllide d (MNXM1100524) + S-adenosyl-L-methionine (MNXM1363767) = 3V[E,E]-bacteriochlorophyllide d (MNXM1100684) + S-adenosyl-L-homocysteine (MNXM1102167) + H(+) (MNXM1)
Mass and charge balanced.
Compounds:
- 3V[E,M]-bacteriochlorophyllide d (MNXM1100524; seedM:cpd32555), C33H32MgN4O3, charge -1, SMILES C=CC1=C2C=C3C(C)=C(CC)C4=CC5=C(C)C6=C7C(=C8[C@@H](CCC(=O)[O-])[C@H](C)C9=CC(=C1C)N2[Mg](N57)(N98)~N34)CC6=O
- S-adenosyl-L-methionine (MNXM1363767; chebi:59789), C15H23N6O5S, charge 1, SMILES C[S+](CC[C@H]([NH3+])C(=O)[O-])C[C@H]1O[C@@H](N2C=NC3=C2N=CN=C3N)[C@H](O)[C@@H]1O
- 3V[E,E]-bacteriochlorophyllide d (MNXM1100684; seedM:cpd33769), C34H34MgN4O3, charge -1, SMILES C=CC1=C2C=C3C(C)=C(CC)C4=CC5=C(CC)C6=C7C(=C8[C@@H](CCC(=O)[O-])[C@H](C)C9=CC(=C1C)N2[Mg](N57)(N98)~N34)CC6=O
- S-adenosyl-L-homocysteine (MNXM1102167; chebi:57856), C14H20N6O5S, charge 0, SMILES NC1=NC=NC2=C1N=CN2[C@@H]1O[C@H](CSCC[C@H]([NH3+])C(=O)[O-])[C@@H](O)[C@H]1O
- H(+) (MNXM1; mnx:PROTON), H, charge 1, SMILES [H+]

The same reaction in each source database:
- ModelSEED: S-Adenosyl-L-methionine + 3V[E,M]-bacteriochlorophyllide d = S-Adenosyl-homocysteine + H+ + 3V[E,E]-bacteriochlorophyllide d

Names: bacteriochlorophyllide d C-12(1)-methyltransferase
EC numbers: 2.1.1.331 (bacteriochlorophyllide d C-12(1)-methyltransferase)
Source identifiers: ModelSEED rxn43512
MetaNetX MNXR185203
